Text mining of the figure suggests these Homo sapiens genes: GSTO1, GSTM3, GLS2

Caption: Combined proteomics and metabolomics data of human RCC tissue was overlayed onto a stylized KEGG-based pathway diagram. Levels of metabolites and enzymes were graphed grade dependently. Green, metabolite; orange, enzyme; black dot arrow, metabolism; red arrow, upregulated pathway; blue arrow, downregulated pathway; ROS, reactive oxygen species; GSSG, oxidized glutathione; GSH, glutathione; GPX1, glutathione peroxidase 1; GSTT1, glutathione S-transferase theta 1; GSTO1, glutathione S-transferase omega 1; GSTM3, glutathione S-transferase mu 3; GSTP1, glutathione S-transferase pi 1; GSTA2, glutathione S-transferase alpha 2; GSTK1, glutathione S-transferase kappa 1; GGT5, gamma-glutamyltransferase 5; GABA, gamma-aminobutyric acid; α-KG, α-ketoglutarate; GLS, glutaminase; ACY1, aminoacylase 1; ASS1, argininosuccinate synthase 1.
Paper: Grade-dependent metabolic reprogramming in kidney cancer revealed by combined proteomics and metabolomics analysis. Hiromi I. Wettersten, et al. Cancer Res. ;75(12):2541-2552. PMC4470795, Figure 4
Pathway figure: Grade-dependent metabolic reprogramming in kidney cancer revealed by combined proteomics and metabolomics analysis
